Ortholog: Avulavirus fusion glycoprotein F0
KEGG ortholog K24545
Symbol: F

[Functional classification]
  KEGG Orthology (KO) > Brite Hierarchies > Viral protein families > Viral proteins
  KEGG Orthology (KO) > Brite Hierarchies > Viral protein families > Viral fusion proteins
  Viral proteins > -ssRNA viruses > Avian avulavirus
  Viral fusion proteins > Class I fusion proteins > Paramyxoviridae

[References]
  Chen L et al. The structure of the fusion glycoprotein of Newcastle disease virus suggests a novel paradigm for the molecular mechanism of membrane fusion. Structure 9:255-66 (2001) PMID:11286892
